Pathway: menaquinone biosynthesis
Organism: Symbiobacterium thermophilum (strain DSM 24528 / JCM 14929 / IAM 14863 / T)

Class: Quinol/quinone metabolism

Sub-pathway: menaquinol from 1,4-dihydroxy-2-naphthoate
Step 2 of 2: Demethylmenaquinone methyltransferase, gene menG (STH2515), UniProt Q67LE6, EC 2.1.1.163
  a 2-demethylmenaquinol + S-adenosyl-L-methionine = a menaquinol + S-adenosyl-L-homocysteine + H(+) [RHEA:42640]
  Evidence for the pathway: by sequence model
